C-phycoerythrin beta-cysteine-48/59 phycoerythrobilin lyase
Rhea reaction RHEA:68628

Enzyme classification: EC 4.4.1.40, C-phycoerythrin beta-cysteine-48/59 phycoerythrobilin lyase
Equation: phycoerythrobilin-L-cysteinyl(48)/L-cysteinyl(59)-[C-phycoerythrin beta-subunit] = apo-L-cysteinyl(48)/L-cysteinyl(59)-[C-phycoerythrin beta-subunit] + (2R,3E)-phycoerythrobilin
Left side:
- phycoerythrobilin-L-cysteinyl(48)/L-cysteinyl(59)-[C-phycoerythrin beta-subunit]: GENERIC:17530; reactive part S,S-3-[(2R)-phycoerythrobilin]-di(L-cysteine) residue (CHEBI:178086, position 48/59)
Right side:
- apo-L-cysteinyl(48)/L-cysteinyl(59)-[C-phycoerythrin beta-subunit]: GENERIC:17531; reactive part L-cysteine residue (CHEBI:29950, position 48); reactive part L-cysteine residue (CHEBI:29950, position 59)
- (2R,3E)-phycoerythrobilin [(3E)-phycoerythrobilin(2−)]: CHEBI:85276; formula C33H36N4O6, charge -2; SMILES C=CC1=C(C)[C@@H](Cc2[nH]c(/C=C3\N=C(/C=C4\NC(=O)[C@H](C)\C4=C/C)C(C)=C3CCC(=O)[O-])c(CCC(=O)[O-])c2C)NC1=O
Reaction SMILES (left to right): *N[C@@H](CSC(C)C1=C(C)[C@@]([H])(CC2=C(C)C(CCC(=O)[O-])=C(/C=C3\N=C(/C=C4\NC(=O)[C@H](C)[C@@]4([H])C(C)SC[C@H](N*)C(*)=O)C(C)=C3CCC(=O)[O-])N2)NC1=O)C(*)=O>>*N[C@@H](CS)C(*)=O.*N[C@@H](CS)C(*)=O.[H][C@]1(CC2=C(C)C(CCC(=O)[O-])=C(/C=C3\N=C(/C=C4\NC(=O)[C@H](C)\C4=C/C)C(C)=C3CCC(=O)[O-])N2)NC(=O)C(C=C)=C1C
Status: approved, chemically balanced.
Cross-references: MetaCyc RXN-21268
Comment: The positions Cys48 and Cys59 refer to the Microchaete diplosiphon protein. In other organisms the numbers can vary slightly.

Literature: PMID:30670589
